Reaction: 2-Acyl-sn-glycero-3-phosphoglycerol dodecanoyl + dodecanoate = Phosphatidylglycerol didodecanoyl + H2O
Not balanced or not checked.
Compounds:
- 2-Acyl-sn-glycero-3-phosphoglycerol dodecanoyl (MNXM146498; seedM:cpd15343)
- dodecanoate (MNXM402; chebi:18262), C12H23O2, charge -1, SMILES CCCCCCCCCCCC(=O)[O-]
- Phosphatidylglycerol didodecanoyl (MNXM162584; seedM:cpd15535)
- H2O (WATER; mnx:WATER), H2O, charge 0, SMILES [H]O[H]

The same reaction in each source database:
- ModelSEED: H2O + Phosphatidylglycerol didodecanoyl = H+ + ddca + 2-Acyl-sn-glycero-3-phosphoglycerol dodecanoyl

Names: Phospholipase A1 (phosphatidylglycerol, n-C12:0) (periplasm); PLIPA1G120pp; Phospholipase A1 (phosphatidylglycerol, n-C12:0); phospholipase A1
EC numbers: 3.1.1.32 (phospholipase A1)
Source identifiers: ModelSEED rxn09137
MetaNetX MNXR135953
